previridicatumtoxin (cpd34989) in ModelSEED biochemistry

formula C30H32NO10, charge -1, mass 566.583; SMILES COc1cc(O)c2c(O)c3c(c(C/C=C(\C)CCC=C(C)C)c2c1)[C@H](O)[C@@]1(O)CC([O-])=C(C(N)=O)C(=O)[C@@]1(O)C3=O; InChIKey KQHILJSZLCTZEG-BJTDMJNKSA-M

MetaCyc CPD-17871

Formed in:
- Geranyldiphosphate + 5-hydroxyanthrotainin => PPi + previridicatumtoxin (rxn43171)
Consumed in:
- NADPH + O2 + H+ + previridicatumtoxin => 2 H2O + NADP + viridicatumtoxin (rxn46541)
- O2 + Reduced flavin + previridicatumtoxin <=> 2 H2O + H+ + Flavin + viridicatumtoxin (rxn59820)